Ortholog: heat shock protein HslJ
KEGG ortholog K03668
Symbol: hslJ

[Functional classification]
* KEGG Orthology (KO) > Not Included in Pathway or Brite > Unclassified: genetic information processing > Protein processing

[Genes in model organisms]
* Escherichia coli K-12 MG1655: hslJ
* Pseudomonas aeruginosa PAO1: PA0925
* Synechocystis sp. PCC 6803: slr0841

[Cross-references]
* COG: COG3187

[References]
* Jovanovic M et al. The LysR-type transcriptional regulator CysB controls the repression of hslJ transcription in Escherichia coli. Microbiology 149:3449-59 (2003) PMID:14663078
